A lipid-related gene of Danio rerio (LIPID MAPS Proteome Database).

GO function: enzyme activator activity (IEA); glutathione peroxidase activity (IBA); glutathione transferase activity (IBA); leukotriene-C4 synthase activity (IBA)
GO process: leukotriene biosynthetic process (IBA); oxidation-reduction process (IBA)
GO component: endoplasmic reticulum (IBA); integral component of membrane (IEA); nuclear envelope (IBA)
Domains: 5-lipoxygenase-activating protein; Membrane associated eicosanoid/glutathione metabolism-like domain; Membrane-associated, eicosanoid/glutathione metabolism (MAPEG) protein

The entry described above is mgst2, microsomal glutathione S-transferase 2 (Danio rerio).